A KEGG ortholog group

Functional classification
  KEGG Orthology (KO) > Not Included in Pathway or Brite > Unclassified: genetic information processing > Viral proteins

This ortholog is Autographiviridae peptidase.
KEGG ortholog K26819
